CCR4 (SGD:S000000019)
GO-CAM causal activity model. Organism: Saccharomyces cerevisiae S288C.

Annotated activities:
- CCR4 has 3'-5'-RNA exonuclease activity [mutant phenotype: PMID 11889048]
- CCR4 acts in DNA replication checkpoint signaling [genetic interaction: PMID 17158920]
- CCR4 acts in DNA replication [genetic interaction: PMID 17158920]
- CCR4 acts in regulation of transcription by RNA polymerase II [physical interaction: PMID 10490603]
- CCR4 acts in nuclear-transcribed mRNA poly(A) tail shortening [mutant phenotype: PMID 17158920]
- CCR4 acts in positive regulation of transcription elongation by RNA polymerase II [direct assay: PMID 21406554]
- CCR4 acts in transcription elongation by RNA polymerase II [mutant phenotype: PMID 11404327]
- CCR4 acts in nuclear-transcribed mRNA catabolic process, deadenylation-dependent decay [mutant phenotype: PMID 11889048]
- CCR4 acts in traversing start control point of mitotic cell cycle [mutant phenotype: PMID 15075273]
Other statements:
- CCR4 (located in P-body) [direct assay: PMID 18611963]
- CCR4 (located in cytoplasm) [direct assay: PMID 11889048]
- CCR4 (part of CCR4-NOT core complex) [direct assay: PMID 10490603]
- CCR4 (part of Cdc73/Paf1 complex) [physical interaction: PMID 9891041]
- nuclear-transcribed mRNA poly(A) tail shortening